Pathway figure: Examples of localization and signaling of GPCRs from intracellular membranes
Paper: Compartmentalized GPCR Signaling from Intracellular Membranes. Stephanie E. Crilly, et al. J Membr Biol. ;254(3):259-271. PMC8141539, F1
Candidate Homo sapiens genes, from OCR of the figure and alias matching: FZD4, NMUR1, LPAR3, LGR6, MRGPRX3, MRGPRX4, GPR151, OXER1, GPRC6A, MRGPRX1, VN1R17P, GPR166P, GRM1, GRM2, GRM3, GRM4, GRM5, GRM6, GRM7, GRM8, CASR, GABBR1, GABBR2, GPR156, GPR158, GPR179, GPRC5A, GPRC5B, GPRC5C, GPRC5D, GNAO1, GNAI1, GNAI2, GNAI3, GNAT1, GNAT2, GNAT3, GNAZ, GNAS, GNAL, GNAQ, GNA11, GNA14, GNA15, GNA12, GNA13, ADRB1, NR1H2, SMARCAD1, TSHR, PTHLH, PTH1R, ADRB2, TACR1

Caption: In addition to the plasma membrane GPCRs localize and signal through G proteins in compartments along the biosynthetic pathway (solid arrows) and the endolysosomal pathway (dashed arrows). Non-canonical GPCR signaling through G proteins in these membranes can proceed by distinct interactions, such as a PTHR-G protein-arrestin signaling complex, and produce distinct downstream signaling effects, including but not limited to sustained signaling, transcriptional responses, and effects on cell growth, neurotransmission, and the perception of pain.
